Pathway figure: Wnts Enhance Neurotrophin-Induced Neuronal Differentiation in Adult Bone-Marrow-Derived Mesenchymal Stem Cells via Canonical and Noncanonical Signaling Pathways
Paper: Wnts Enhance Neurotrophin-Induced Neuronal Differentiation in Adult Bone-Marrow-Derived Mesenchymal Stem Cells via Canonical and Noncanonical Signaling Pathways. Hung-Li Tsai, et al. PLoS One. 2014;9(8):e104937. PMC4149376, F8
Automatic matches of the figure's words to Homo sapiens gene names (unchecked): BDNF, NGF, WNT7A, SFRP4, CTNNB1, MAP2, CHAT, DBH, BSN
Automatic matches of the figure's words to Mus musculus gene names (unchecked): Bdnf, Ngf, Wnt7a, Sfrp4, Ctnnb1, Map2, Chat, Dbh, Bsn

Caption: Accompanying NGF, BDNF, and RA, Wnt7a activated the canonical/β-catenin pathway via receptor Frz5 to promote neurogenesis and trigger synaptic marker (SYN1) expression. Furthermore, Wnt7a also triggered differentiations of cholinergic and dopaminergic neurons, but this effect was induced by another non-canonical/JNK pathway through Frz9 receptors. In this study, we showed that Wnt7a utilized two pathways to promote hMSC neurogenesis.
